EC 1.14.14.185: taxane 9alpha-hydroxylase

Other names: CYP725A22; taxoid 9alpha hydroxylase
Class: Oxidoreductases (EC 1.-.-.-) > Acting on paired donors, with incorporation or reduction of molecular oxygen. The oxygen incorporated need not be derived from O2 (EC 1.14.-.-) > With reduced flavin or flavoprotein as one donor, and incorporation of one atom of oxygen (EC 1.14.14.-)
Reaction catalysed:
- 4alpha,5beta-5,20-epoxytax-11-ene-4-ol + reduced [NADPH--hemoprotein reductase] + O2 = 4alpha,5beta-5,20-epoxytax-11-ene-4,9-diol + oxidized [NADPH--hemoprotein reductase] + H2O + H(+)
Rhea reactions: 4alpha,5beta-5,20-epoxytax-11-ene-4-ol + reduced [NADPH--hemoprotein reductase] + O2 = 4alpha,5beta-5,20-epoxytax-11-ene-4,9-diol + oxidized [NADPH--hemoprotein reductase] + H2O + H(+) (RHEA:79167)
Comments:
- The enzyme is active in the biosynthetic pathway of paclitaxel (Taxol) in Taxus species (yew).
Cofactors recorded on its proteins: heme (1)
Pathways recorded on its proteins:
- Alkaloid biosynthesis; taxol biosynthesis (1)

Swiss-Prot proteins (1 in 1 organisms):
- Taxus chinensis (Chinese yew) (Taxus wallichiana var. chinensis): T9aOH (A0A291FB00)
